MOT2 regulon
Saccharomyces cerevisiae S288c, YEASTRACT+

Systematic name: YER068W
Product: CCR4-NOT core ubiquitin-protein ligase subunit MOT2
Targets: 125 genes: 33 with DNA binding evidence, 92 with expression evidence, 0 with both
Sign: positive means that the factor raises the gene's expression

DNA footprinting (direct evidence; Lenssen 2007, PMID 17965252). Strain S288c. Condition: basal conditions (exponential growth in rich medium). Genes negatively regulated (1):
OCH1

Chip-on-chip (direct evidence; Lee 2002, PMID 12399584). Strain S288c. Condition: YPD medium; mid-log phase. Genes bound (32):
PPS1, SAF1, APE3, YDL196W, UFD2, RGT2, RPS29B, PRM7, NSI1, TPI1, APC4, RPS26B, ANK1, TPN1, YGL182C, MSB2, SHY1, DAM1, ORC6, MTC1, URB2, YJR056C, FIP1, ABM1, TPO5,
SND2, PET309, ARV1, TOA1, CTI6, YBL073W, SNR7-S

Microarray analysis - WT vs TF Deletion (indirect evidence; Reimand 2010, PMID 20385592). Strain BY4741; S288C; R1158. Condition: Standard YPD conditions Dataset ewxtracted from The Longhorn Array Database (LAD). Transcription factor gene deletion. Genes negatively regulated (32):
PHO5, PHM6, SNX41, MNN1, YER188W, SPT16, YGR139W, YIL165C, DPH1, NRE1, YJL202C, ELO1, YMR1, YKL177W, KDX1, DBP7, PML1, YLR297W, MSS1, RCH1, NDE1, YNL324W, SPS19, AQR1, NOG2,
YNR066C, IZH4, FLC1, SHE1, YRO2, NET1, YKR104W

Microarray analysis - WT vs TF Deletion (indirect evidence; Reimand 2010, PMID 20385592). Strain BY4741; S288C; R1158. Condition: Standard YPD conditions Dataset ewxtracted from The Longhorn Array Database (LAD). Transcription factor gene deletion. Genes positively regulated (60):
OPY1, YCL065W, CIT2, YCR050C, YDL211C, GIM4, YER152C, TMT1, YFR006W, QCR6, USE1, RTS3, CPD1, ERG11, ARG4, ERG7, YCK1, YHR145C, CRP1, YIL014C-A, IRC9, IME1, MNS1, BAT2, DOA1,
SHE2, YKL031W, MET14, YKR005C, RTT109, ALT1, ICT1, YLR152C, TOS4, UCC1, YLR349W, YLR366W, CAR2, VMA6, STB2, HFD1, SIP5, DSK2, PCL1, ELA1, DMA2, APP1, MCH4, AKR2, WHI2,
CDC21, YOR121C, RGA1, WTM1, GPB1, SEN54, PDR12, SWI1, KRE6, YBL107W-A
